AZGP1P2 (Homo sapiens): relations recorded in Comparative Toxicogenomics Database

AZGP1P2 is affected by O-methyleugenol [PMID 32234424]; benzo[a]pyrene [PMID 32234424].